MNXR155825: Dehydrosqualene synthase

Reaction: 15-cis-dehydrosqualene (MNXM1092881) + diphosphate (MNXM11) = Presqualene diphosphate (MNXM1094061)
Not balanced or not checked.

The same reaction in each source database:
- BiGG DHSQSYN (Dehydrosqualene synthase): Diphosphate + 15-cis-dehydrosqualene = Presqualene diphosphate
